Angiotensin II type 1 receptor (AT1R) agonism leading to lung fibrosis
Organism: Homo sapiens. WikiPathways WP5745.
Classified as: respiratory system disease pathway; epithelial cell

Molecular Adverse Outcome Pathway for AOP 382, "Angiotensin II type 1 receptor (AT1R) agonism leading to lung fibrosis". Key Event nodes and the relationships between them are from AOP-Wiki RDF 97191db (2026-08-01); the green pathway nodes are the molecular pathways mapped to each Key Event and approved in the molAOP Builder (snapshot 2026-08-13).

Interactions (the order is not curated; it follows the arrows of the diagram):
1. KE1851: Binding of agonist, Angiotensin II receptor type 1 receptor (AT1R) -- [Renin-angiotensin-aldosterone system (RAAS)]
2. KE1851: Binding of agonist, Angiotensin II receptor type 1 receptor (AT1R) -- [Angiotensin II receptor type 1 pathway]
3. KE1851: Binding of agonist, Angiotensin II receptor type 1 receptor (AT1R) leads to KE1115: Increase, Reactive oxygen species
4. KE1115: Increase, Reactive oxygen species -- [Oxidative stress response]
5. KE1115: Increase, Reactive oxygen species -- [Molecular pathway for oxidative stress]
6. KE1115: Increase, Reactive oxygen species leads to KE1172: Increased activation, Nuclear factor kappa B (NF-kB)
7. KE1172: Increased activation, Nuclear factor kappa B (NF-kB) -- [Interleukin-1 induced activation of NF-kB]
8. KE1172: Increased activation, Nuclear factor kappa B (NF-kB) leads to KE1496: Increased, secretion of proinflammatory mediators
9. KE1496: Increased, secretion of proinflammatory mediators -- [Overview of proinflammatory and profibrotic mediators]
10. KE1496: Increased, secretion of proinflammatory mediators leads to KE68: Increase, Collagen accumulation
11. KE68: Increase, Collagen accumulation -- [Lung fibrosis]
12. KE68: Increase, Collagen accumulation -- [Type I collagen synthesis in the context of osteogenesis imperfecta]
13. KE68: Increase, Collagen accumulation -- [Metabolic pathways of fibroblasts]
14. KE68: Increase, Collagen accumulation leads to KE1276: Lung fibrosis
15. KE1276: Lung fibrosis -- [Lung fibrosis]

Linked pathways: Metabolic pathways of fibroblasts; Molecular pathway for oxidative stress; Angiotensin II receptor type 1 pathway; Lung fibrosis; Renin-angiotensin-aldosterone system (RAAS); Oxidative stress response; Type I collagen synthesis in the context of osteogenesis imperfecta; Interleukin-1 induced activation of NF-kB; Overview of proinflammatory and profibrotic mediators
Notes on components:
- [Metabolic pathways of fibroblasts]: molAOP Builder mapping: medium confidence, other connection; assessment relationship=bidirectional, basis=likely, specificity=includes, coverage=minor; approved 2026-07-29T16:51:24.932618
- [Molecular pathway for oxidative stress]: molAOP Builder mapping: high confidence, responsive connection; assessment relationship=None, basis=None, specificity=None, coverage=None; approved 2026-03-03T08:48:46.883531
- [Angiotensin II receptor type 1 pathway]: molAOP Builder mapping: high confidence, causative connection; assessment relationship=causative, basis=known, specificity=specific, coverage=complete; approved 2026-08-10T07:58:01.316290
- [Lung fibrosis]: molAOP Builder mapping: high confidence, responsive connection; assessment relationship=responsive, basis=known, specificity=includes, coverage=keysteps; approved 2026-08-10T11:16:07.981379
- [Renin-angiotensin-aldosterone system (RAAS)]: molAOP Builder mapping: high confidence, causative connection; assessment relationship=causative, basis=known, specificity=includes, coverage=keysteps; approved 2026-08-11T12:13:42.926537
- [Lung fibrosis]: molAOP Builder mapping: low confidence, other connection; assessment relationship=bidirectional, basis=likely, specificity=includes, coverage=minor; approved 2026-08-11T11:45:08.475288
- [Oxidative stress response]: molAOP Builder mapping: high confidence, responsive connection; assessment relationship=responsive, basis=known, specificity=includes, coverage=keysteps; approved 2026-07-29T16:51:24.933445
- [Type I collagen synthesis in the context of osteogenesis imperfecta]: molAOP Builder mapping: medium confidence, other connection; assessment relationship=bidirectional, basis=likely, specificity=loose, coverage=keysteps; approved 2026-07-29T16:51:24.932694
- [Interleukin-1 induced activation of NF-kB]: molAOP Builder mapping: medium confidence, other connection; assessment relationship=bidirectional, basis=known, specificity=specific, coverage=minor; approved 2026-08-11T12:23:51.674075
- [Overview of proinflammatory and profibrotic mediators]: molAOP Builder mapping: high confidence, other connection; assessment relationship=bidirectional, basis=known, specificity=includes, coverage=keysteps; approved 2026-08-11T12:15:52.003925
References:
- Martens M et al. (2022) Providing Adverse Outcome Pathways from the AOP-Wiki in a Semantic Web Format to Increase Usability and Accessibility of the Content Appl In Vitro Toxicol. PMID 35388368
- Martens M et al. (2018) Introducing WikiPathways as a Data-Source to Support Adverse Outcome Pathways for Regulatory Risk Assessment of Chemicals and Nanomaterials Front Genet. PMID 30622555